cimifugin
Rattus norvegicus, Comparative Toxicogenomics Database, MeSH C533198

Effects on cell and tissue processes:
- cimifugin results in increased negative regulation of calcium ion import, in Granulocytes (PMID 34415362)
